# Mitochondria;Nuclear membrane;Nucleoplasm
Organism: Homo sapiens
Source: HPA subcellular, main location

Members (3):
- C2orf68, TMEM223, TNRC18